type 4 fimbrial biogenesis protein PilX (pilX, PA4553)

Organism: Pseudomonas aeruginosa PAO1
Location: Unknown
General function: type IV pilus-dependent motility, pilus assembly, type IV pilus-dependent motility

Gene Ontology:
Component: type IV pilus
Process: type IV pilus-dependent motility; pilus assembly; type IV pilus-dependent motility